Caption: Molecular mechanism of proinsulin and insulin relation with autophagy in ER-Golgi pathway. The degradation mechanism of insulin and proinsulin by lysosomes seem to be different. Proinsulin is mainly degraded via macroautophagy, while insulin granule degradation is through microautophagy and crinophagy. Induction of autophagy by pharmacological stimulators (rapamycin and trehalose) and genetic interference using Tat-beclin-1 exhibited reduced proinsulin content in β cells without affecting the insulin amount.
Paper: β Cell and Autophagy: What Do We Know?. Hamid-Reza Mohammadi-Motlagh, et al. Biomolecules. 2023 Apr;13(4). PMC10136307, F3
Pathway figure: Molecular mechanism of proinsulin and insulin relation with autophagy in ER-Golgi pathway
